Decr2 (Peroxisomal 2,4-dienoyl-CoA reductase [(3E)-enoyl-CoA-producing], Q9Z2M4), Rattus norvegicus
============================================================

Lipid metabolism enzyme curated in SwissLipids (SLP:000001051). Curated reactions: 3.

1. NADPH + (2E,4E)-hexadienoyl-CoA + H+ => (3E)-hexenoyl-CoA + NADP+ (RHEA:44913)
2. (2E,4E)-decadienoyl-CoA + H+ + NADPH => NADP+ + (3E)-decenoyl-CoA (RHEA:44917)
3. H+ + (2E,4Z,7Z,10Z,13Z,16Z,19Z)-docosaheptaenoyl-CoA + NADPH => (3E,7Z,10Z,13Z,16Z,19Z)-docosahexaenoyl-CoA + NADP+ (RHEA:44921)